OR13A1 (olfactory receptor, family 13, subfamily A, member 1)
Signalling relations curated in SPIKE. Organism: Homo sapiens.

- Member of: Olfactory receptors-F13 (family)